MNXR202985: succinyl-CoA---cyclohexane-1-carboxylate CoA-transferase

Reaction: succinyl-CoA (MNXM1104774) + cyclohexane-1-carboxylate (MNXM8476) = succinate (MNXM25) + cyclohexane-1-carbonyl-CoA (MNXM5111)
Mass and charge balanced.
EC numbers: 2.3.1.315 (succinyl-CoA:cyclohexane-1-carboxylate CoA transferase)

The same reaction in each source database:
- KEGG R13299 (succinyl-CoA---cyclohexane-1-carboxylate CoA-transferase): Succinyl-CoA + Cyclohexane-1-carboxylate <=> Succinate + Cyclohexane-1-carbonyl-CoA
- Rhea 79175: cyclohexane-1-carboxylate + succinyl-CoA = cyclohexane-1-carbonyl-CoA + succinate
